Text mining of the figure suggests these Homo sapiens genes: LAG3, CD68, GC, CD4, CXCR4, CAPS, CXCL12, CCL5, CCR5, FOXP3, CTNNB1, TCF4

Caption: Cellular and signaling pathway alterations in CLDN18.2-positive GC
Paper: Claudin18.2 positive gastric cancer: biology, tumor microenvironment, and therapeutic strategies. Yi Xie, et al. J Hematol Oncol. 2026;19(NA). PMC13242678, F1
Pathway figure: Cellular and signaling pathway alterations in CLDN18
